Category: Exocytosis
Organism: Homo sapiens
Source: UniProt keyword, keyword

Members (69):
ARHGAP44, BAIAP3, BRSK2, CADPS, CADPS2, CPLANE2, CPLX1, CPLX2, CPLX3, CPLX4, DOC2A, EXOC1, EXOC2, EXOC3, EXOC3L1, EXOC4, EXOC5, EXOC6, EXOC6B, EXOC7, EXOC8, HAP1, HCK, ITSN1, KCNB1, LGI3, LIN7A, LIN7B, LIN7C, LLGL1, LLGL2, MIA3, MICAL3, NKD2, PAK1, PIK3C2A, PIP5K1C, RAB27A, RAB3A, RAB3D, RALA, RAPGEF4, RIMS1, RIMS3, RIMS4, RPH3AL, SCAMP5, SCRN1, SDF4, SNAPIN
SNX19, SRCIN1, STX1A, STXBP2, STXBP5, STXBP5L, SYCN, SYT10, SYT7, SYTL1, SYTL2, TMEM63B, TRIM72, TXLNA, UNC13A, UNC13B, UNC13C, UNC13D, VAMP7